Ligand: compound 58 [PMID: 25037917]
Type: synthetic organic

Targets:
- DAT [SLC6A3] (inhibitor, inhibition; pIC50 5.2; human; PMID 25037917)
- PROT [SLC6A7] (inhibitor, inhibition, selective; pIC50 7.7; human; PMID 25037917)